MNXR161405: Phospholipid: diacylglycerol acyltransferase (16:1(9Z)/14:0/18:3(6Z,9Z,12Z))

Reaction: 1,2-Diacyl-sn-glycerol(16:1(9Z)/14:0) + Phosphatidylcholine(16:0/18:3(6Z,9Z,12Z)) = 1-16:0-2-lysophosphatidylcholine + Triacylglycerol (16:1(9Z)/14:0/18:3(6Z,9Z,12Z))
Not balanced or not checked.
Compounds:
- 1,2-Diacyl-sn-glycerol(16:1(9Z)/14:0) (MNXM1091519; biggM:12dgr1619Z140)
- Phosphatidylcholine(16:0/18:3(6Z,9Z,12Z)) (MNXM1093724; biggM:pc160183n6)
- 1-16:0-2-lysophosphatidylcholine (MNXM1091649; biggM:1agpc160)
- Triacylglycerol (16:1(9Z)/14:0/18:3(6Z,9Z,12Z)) (MNXM1094189; biggM:tag1619Z140183n6)

The same reaction in each source database:
- BiGG PLDAGAT_HDE_MYRS_GLNA_PC_2_c (Phospholipid: diacylglycerol acyltransferase (16:1(9Z)/14:0/18:3(6Z,9Z,12Z))): 1-16:0-2-lysophosphatidylcholine + Triacylglycerol (16:1(9Z)/14:0/18:3(6Z,9Z,12Z)) = 1,2-Diacyl-sn-glycerol(16:1(9Z)/14:0) + Phosphatidylcholine(16:0/18:3(6Z,9Z,12Z))
